Pathway figure: Intercellular communication within nervous system pathway
Paper: Physical Exercise and Alzheimer’s Disease: Effects on Pathophysiological Molecular Pathways of the Disease. Susana López-Ortiz, et al. Int J Mol Sci. 2021 Mar;22(6):2897. PMC7999827, F5

Caption: Intercellular communication within nervous system pathway. In AD, the accumulation of Aβ in the surface receptors (step 1) and the synaptic spaces (step 2) causes a reduction in neurotransmitter levels, impeding the recapture of these (step 3) and increasing the phosphorylation of tau protein and the creation of Aβ plaques inside the axon. Abbreviations: 5-HIIA, 5-hydroxy indoleacetic acid; 5-HT, 5-hydroxytryptamine or serotonin; Aβ, amyloid beta; Acetyl-CoA, acetyl coenzyme-A; Ach, acetylcholine; AChE, acetylcholinesterase; APP, amyloid protein precursor; BDNF, brain-derived neurotrophic factor; Ca2+, calcium ion; CHT1, high-affinity choline transporter 1; CoA, coenzyme-A; MAO-A, monoamine oxidase A; Na+, sodium ion; TPH2, tryptophan hydroxylase 2; Trp, tryptophan; SERT, serotonin transporter.
